Reaction: dATP + Thioredoxin disulfide + H2O = ATP + Thioredoxin
Mass and charge balanced.
Compounds:
- dATP (MNXM286; chebi:61404), C10H12N5O12P3, charge -4, SMILES NC1=NC=NC2=C1N=CN2[C@H]1C[C@H](O)[C@@H](COP(=O)([O-])OP(=O)([O-])OP(=O)([O-])[O-])O1
- Thioredoxin disulfide (MNXM729077; keggC:C00343), C10H12N4O4S2*4, charge 0, SMILES [*]N[C@H]1CSSC[C@@H](C([*])=O)NC(=O)[C@H]([*])NC(=O)[C@H]([*])NC1=O
- H2O (WATER; mnx:WATER), H2O, charge 0, SMILES [H]O[H]
- ATP (MNXM3; chebi:30616), C10H12N5O13P3, charge -4, SMILES NC1=NC=NC2=C1N=CN2[C@@H]1O[C@H](COP(=O)([O-])OP(=O)([O-])OP(=O)([O-])[O-])[C@@H](O)[C@H]1O
- Thioredoxin (MNXM741334; keggC:C00342), C10H14N4O4S2*4, charge 0, SMILES [*]N[C@@H](CS)C(=O)N[C@@H]([*])C(=O)N[C@@H]([*])C(=O)N[C@@H](CS)C([*])=O

The same reaction in each source database:
- KEGG: dATP + Thioredoxin disulfide + H2O <=> ATP + Thioredoxin

Names: 2'-deoxyadenosine 5'-triphosphate:oxydized-thioredoxin 2'-oxidoreductase; ribonucleoside-triphosphate reductase (thioredoxin)
EC numbers: 1.17.4.2 (ribonucleoside-triphosphate reductase (thioredoxin))
Source identifiers: KEGG R02014
MetaNetX MNXR146339
